Ecoli-GEM: Nucleotide Salvage Pathway
Organism: Escherichia coli str. K-12 substr. MG1655
150 reactions and 99 genes.

1. 2',3'-cyclic-nucleotide phosphodiesterase (UMP) (periplasm), EC 3.1.4.16
   2',3'-Cyclic UMP + H2O -> 3 UMP + H+  (periplasm)
   Genes: cpdB [b4213]

2. 3'-nucleotidase (UMP) (periplasm), EC 3.1.3.6
   3 UMP + H2O -> Phosphate + Uridine  (periplasm)
   Genes: cpdB [b4213] or phoA [b0383]

3. 2',3'-cyclic-nucleotide phosphodiesterase (CMP) (periplasm), EC 3.1.4.16
   2',3'-Cyclic CMP + H2O -> 3 CMP + H+  (periplasm)
   Genes: cpdB [b4213]

4. 3'-nucleotidase (CMP) (periplasm), EC 3.1.3.6
   3 CMP + H2O -> Cytidine + Phosphate  (periplasm)
   Genes: phoA [b0383] or cpdB [b4213] or umpG [b2744]

5. 2',3'-cyclic-nucleotide phosphodiesterase (AMP) (periplasm), EC 3.1.4.16
   2',3'-Cyclic AMP + H2O -> 3 AMP + H+  (periplasm)
   Genes: cpdB [b4213]

6. 3'-nucleotidase (AMP) (periplasm), EC 3.1.3.6
   3 AMP + H2O -> Adenosine + Phosphate  (periplasm)
   Genes: cpdB [b4213] or phoA [b0383]

7. 2',3'-cyclic-nucleotide phosphodiesterase (GMP) (periplasm), EC 3.1.4.16
   2',3'-Cyclic GMP + H2O -> Guanosine 3 phosphate + H+  (periplasm)
   Genes: cpdB [b4213]

8. 3'-nucleotidase (GMP) (periplasm), EC 3.1.3.6
   Guanosine 3 phosphate + H2O -> Guanosine + Phosphate  (periplasm)
   Genes: cpdB [b4213] or phoA [b0383]

9. Adenylate kinase, EC 2.7.4.3
   AMP + ATP <-> 2 ADP  (cytosol)
   Genes: adk [b0474]

10. Adentylate kinase (GTP), EC 2.7.4.10, 2.7.4.4
   AMP + GTP <-> ADP + GDP  (cytosol)
   Genes: adk [b0474]

11. Adenylate cyclase, EC 4.6.1.1
   ATP -> CAMP + Diphosphate  (cytosol)
   Genes: cyaA [b3806]

12. 3',5'-cyclic-nucleotide phosphodiesterase, EC 3.1.4.53, 3.1.4.17
   CAMP + H2O -> AMP + H+  (cytosol)
   Genes: dosP [b1489] or cpdA [b3032]

13. ADPribose diphosphatase, EC 3.6.1.13
   ADPribose + H2O -> AMP + 2 H+ + Alpha-D-Ribose 5-phosphate  (cytosol)
   Genes: nudE [b3397] or nudF [b3034]

14. AMP nucleosidase, EC 3.2.2.4
   AMP + H2O -> Adenine + Alpha-D-Ribose 5-phosphate  (cytosol)
   Genes: amn [b1982]

15. Adenine deaminase, EC 3.5.4.2
   Adenine + H2O + H+ -> Hypoxanthine + Ammonium  (cytosol)
   Genes: adeD [b3665]

16. Hypoxanthine dehydrogenase, EC 1.17.1.4
   H2O + Hypoxanthine + Nicotinamide adenine dinucleotide -> H+ + Nicotinamide adenine dinucleotide - reduced + Xanthine  (cytosol)
   Genes: xdhA [b2866] and xdhB [b2867] and xdhC [b2868]

17. Purine-nucleoside phosphorylase (Xanthosine), EC 2.4.2.1, 2.4.2.-
   Phosphate + Xanthosine <-> Alpha-D-Ribose 1-phosphate + Xanthine  (cytosol)
   Genes: xapA [b2407]

18. Purine-nucleoside phosphorylase (Adenosine), EC 2.4.2.1
   Adenosine + Phosphate <-> Adenine + Alpha-D-Ribose 1-phosphate  (cytosol)
   Genes: deoD [b4384]

19. Adenine phosphoribosyltransferase, EC 2.4.2.8, 2.4.2.7
   Adenine + 5-Phospho-alpha-D-ribose 1-diphosphate -> AMP + Diphosphate  (cytosol)
   Genes: apt [b0469]

20. Purine-nucleoside phosphorylase (Deoxyadenosine), EC 2.4.2.1
   Deoxyadenosine + Phosphate <-> 2-Deoxy-D-ribose 1-phosphate + Adenine  (cytosol)
   Genes: deoD [b4384]

21. Deoxyuridine phosphorylase, EC 2.4.2.3, 2.4.2.1, 2.4.2.4, 2.4.2.2
   Deoxyuridine + Phosphate <-> 2-Deoxy-D-ribose 1-phosphate + Uracil  (cytosol)
   Genes: deoA [b4382] or deoD [b4384]

22. Purine-nucleoside phosphorylase (Deoxyguanosine), EC 2.4.2.1, 2.4.2.4
   Deoxyguanosine + Phosphate <-> 2-Deoxy-D-ribose 1-phosphate + Guanine  (cytosol)
   Genes: xapA [b2407] or deoD [b4384]

23. Purine-nucleoside phosphorylase (Deoxyinosine), EC 2.4.2.1, 2.4.2.4
   Deoxyinosine + Phosphate <-> 2-Deoxy-D-ribose 1-phosphate + Hypoxanthine  (cytosol)
   Genes: deoD [b4384] or xapA [b2407]

24. Thymidine phosphorylase, EC 2.4.2.4, 2.4.2.2
   Phosphate + Thymidine <-> 2-Deoxy-D-ribose 1-phosphate + Thymine  (cytosol)
   Genes: deoA [b4382]

25. Hypoxanthine phosphoribosyltransferase (Hypoxanthine), EC 2.4.2.8
   Hypoxanthine + 5-Phospho-alpha-D-ribose 1-diphosphate -> IMP + Diphosphate  (cytosol)
   Genes: gpt [b0238] or hpt [b0125]

26. 5'-nucleotidase (IMP), EC 3.1.3.5, 3.1.3.99
   H2O + IMP -> Inosine + Phosphate  (cytosol)
   Genes: umpG [b2744] or yrfG [b3399]

27. Inosine hydrolase, EC 3.2.2.8, 3.2.2.2, 3.2.2.1
   H2O + Inosine -> Hypoxanthine + D-Ribose  (cytosol)
   Genes: rihC [b0030]

28. Purine-nucleoside phosphorylase (Inosine), EC 2.4.2.15, 2.4.2.1
   Inosine + Phosphate <-> Hypoxanthine + Alpha-D-Ribose 1-phosphate  (cytosol)
   Genes: xapA [b2407] or deoD [b4384]

29. Purine-nucleoside phosphorylase (Guanosine), EC 2.4.2.15, 2.4.2.1
   Guanosine + Phosphate <-> Guanine + Alpha-D-Ribose 1-phosphate  (cytosol)
   Genes: xapA [b2407] or deoD [b4384]

30. Guanine deaminase, EC 3.5.4.3
   Guanine + H2O + H+ -> Ammonium + Xanthine  (cytosol)
   Genes: guaD [b2883]

31. Xanthine dehydrogenase, EC 1.17.1.4
   H2O + Nicotinamide adenine dinucleotide + Xanthine -> H+ + Nicotinamide adenine dinucleotide - reduced + Urate  (cytosol)
   Genes: xdhA [b2866] and xdhB [b2867] and xdhC [b2868]

32. Xanthine phosphoribosyltransferase, EC 2.4.2.8, 2.4.2.22
   5-Phospho-alpha-D-ribose 1-diphosphate + Xanthine -> Diphosphate + Xanthosine 5'-phosphate  (cytosol)
   Genes: gpt [b0238]

33. 5'-nucleotidase (XMP), EC 3.1.3.5
   H2O + Xanthosine 5'-phosphate -> Phosphate + Xanthosine  (cytosol)
   Genes: umpG [b2744]

34. Xanthosine hydrolase, EC 3.2.2.1
   H2O + Xanthosine -> D-Ribose + Xanthine  (cytosol)
   Genes: rihC [b0030]

35. Guanine phosphoribosyltransferase, EC 2.4.2.8, 2.4.2.7, 2.4.2.22
   Guanine + 5-Phospho-alpha-D-ribose 1-diphosphate -> GMP + Diphosphate  (cytosol)
   Genes: hpt [b0125] or gpt [b0238]

36. Guanylate kinase (GMP:ATP), EC 2.7.4.8
   ATP + GMP <-> ADP + GDP  (cytosol)
   Genes: gmk [b3648]

37. 5'-nucleotidase (GMP), EC 3.1.3.5
   GMP + H2O -> Guanosine + Phosphate  (cytosol)
   Genes: umpG [b2744] or yrfG [b3399] or yfdR [b2361] or umpH [b0675]

38. Guanosine kinase, EC 2.7.1.73
   ATP + Guanosine -> ADP + GMP + H+  (cytosol)
   Genes: gsk [b0477]

39. Pyrimidine-nucleoside phosphorylase (uracil), EC 2.4.2.3, 2.4.2.2
   Phosphate + Uridine <-> Alpha-D-Ribose 1-phosphate + Uracil  (cytosol)
   Genes: udp [b3831]

40. Dihydrouracil dehydrogenase (NAD), EC 1.3.1.1
   5,6-dihydrouracil + Nicotinamide adenine dinucleotide <-> H+ + Nicotinamide adenine dinucleotide - reduced + Uracil  (cytosol)
   Genes: preA [b2147] and preT [b2146]

41. Pyrimidine oxygenase
   H+ + Nicotinamide adenine dinucleotide - reduced + O2 + Uracil -> Nicotinamide adenine dinucleotide + Ureidoacrylate peracid  (cytosol)
   Genes: rutF [b1007] and rutA [b1012]

42. Peroxyureidoacrylate hydrolase, EC 3.5.1.110
   H2O + Ureidoacrylate peracid -> Carbamate + H+ + Peroxyaminoacrylate  (cytosol)
   Genes: rutB [b1011]

43. Carbamate deaminase, EC 4.2.1.104, 3.5.1.110
   Carbamate + 2 H+ -> CO2 + Ammonium  (cytosol)
   Genes: none (spontaneous)

44. Peroxyaminoacrylate reductase
   Nicotinamide adenine dinucleotide - reduced + Peroxyaminoacrylate -> 3-Aminoacrylate + H2O + Nicotinamide adenine dinucleotide  (cytosol)
   Genes: rutC [b1010]

45. 3-aminoacrylate hydrolase, EC 3.5.1.-
   3-Aminoacrylate + H2O + H+ -> Malonate semialdehyde + Ammonium  (cytosol)
   Genes: rutD [b1009]

46. Malonic semialdehyde reductase, EC 1.1.1.298, 1.1.1.-
   H+ + Malonate semialdehyde + Nicotinamide adenine dinucleotide phosphate - reduced -> 3-Hydroxypropanoate + Nicotinamide adenine dinucleotide phosphate  (cytosol)
   Genes: rutE [b1008] or ydfG [b1539]

47. Uracil phosphoribosyltransferase, EC 2.4.2.9
   5-Phospho-alpha-D-ribose 1-diphosphate + Uracil -> Diphosphate + UMP  (cytosol)
   Genes: upp [b2498]

48. 5'-nucleotidase (UMP), EC 3.1.3.5
   H2O + UMP -> Phosphate + Uridine  (cytosol)
   Genes: umpG [b2744] or yjjG [b4374] or umpH [b0675]

49. Uridine kinase  ATPUridine, EC 2.7.1.48, 2.7.1.213
   ATP + Uridine -> ADP + H+ + UMP  (cytosol)
   Genes: udk [b2066]

50. UMP kinase, EC 2.7.4.4, 2.7.4.22, 2.7.4.14
   ATP + UMP <-> ADP + UDP  (cytosol)
   Genes: cmk [b0910] or pyrH [b0171]

51. Uridine kinase (GTP:Uridine), EC 2.7.1.48
   GTP + Uridine -> GDP + H+ + UMP  (cytosol)
   Genes: udk [b2066]

52. Insosine kinase, EC 2.7.1.73
   ATP + Inosine -> ADP + H+ + IMP  (cytosol)
   Genes: gsk [b0477]

53. Ap4A synthetase, EC 2.7.7
   2 ATP + H+ -> P1,P4-Bis(5'-adenosyl) tetraphosphate + Diphosphate  (cytosol)
   Genes: lysU [b4129]

54. Ap4A hydrolase, EC 3.6.1.41
   P1,P4-Bis(5'-adenosyl) tetraphosphate + H2O -> 2 ADP + 2 H+  (cytosol)
   Genes: apaH [b0049]

55. Ap5A hydrolase, EC 3.6.1.61
   P1,P5-Bis(5'-adenosyl) pentaphosphate + H2O -> ADP + ATP + 2 H+  (cytosol)
   Genes: apaH [b0049]

56. ATP amine hydrolysis (spontaneous), EC 3.5.4.17, 3.5.4.18
   ATP + H2O + H+ -> ITP + Ammonium  (cytosol)
   Genes: none (spontaneous)

57. Adentylate kinase (ITP)
   AMP + ITP <-> ADP + IDP  (cytosol)
   Genes: adk [b0474]

58. Nucleoside-triphosphatase (ITP), EC 3.6.1.5
   H2O + ITP -> H+ + IDP + Phosphate  (cytosol)
   Genes: rsgA [b4161] or yjjX [b4394]

59. Nucleoside triphosphate pyrophosphorylase (itp), EC 3.6.1.8, 3.6.1.-, 3.6.1.9
   H2O + ITP -> H+ + IMP + Diphosphate  (cytosol)
   Genes: rdgB [b2954]

60. CMP nucleosidase, EC 3.2.2.10
   CMP + H2O -> Cytosine + Alpha-D-Ribose 5-phosphate  (cytosol)

61. Cytosine deaminase, EC 3.5.4.1
   Cytosine + H2O + H+ -> Ammonium + Uracil  (cytosol)
   Genes: codA [b0337]

62. Cytidylate kinase (CMP), EC 2.7.4.25, 2.7.4.14
   ATP + CMP <-> ADP + CDP  (cytosol)
   Genes: cmk [b0910]

63. CDP phosphohydrolase, EC 3.6.1.6, 3.6.1.5
   CDP + H2O -> CMP + H+ + Phosphate  (cytosol)
   Genes: yibQ [b3614]

64. Nucleoside-diphosphate kinase (ATP:CDP), EC 2.7.4.6
   ATP + CDP <-> ADP + CTP  (cytosol)
   Genes: ndk [b2518] or adk [b0474]

65. Nucleoside-triphosphatase (CTP), EC 3.6.1.5, 3.6.1.15
   CTP + H2O -> CDP + H+ + Phosphate  (cytosol)
   Genes: rsgA [b4161]

66. Pyruvate kinase(4), EC 2.7.1.40
   CDP + H+ + Phosphoenolpyruvate -> CTP + Pyruvate  (cytosol)
   Genes: pykA [b1854]

67. Nucleoside triphosphate pyrophosphorylase (ctp), EC 3.6.1.8, 3.6.1.9, 3.6.1.65
   CTP + H2O -> CMP + H+ + Diphosphate  (cytosol)
   Genes: nudG [b1759] or mazG [b2781]

68. Ribonucleoside-triphosphate reductase (CTP) (flavodoxin)
   CTP + 2 Flavodoxin reduced + 2 H+ -> DCTP + 2 Flavodoxin semi oxidized + H2O  (cytosol)
   Genes: (fpr [b3924] and fldA [b0684] and nrdD [b4238] and nrdG [b4237]) or (fpr [b3924] and fldB [b2895] and nrdD [b4238] and nrdG [b4237]) or (fldB [b2895] and nrdD [b4238]) or (fldA [b0684] and nrdD [b4238])

69. DCTP deaminase, EC 3.5.4.13
   DCTP + H2O + H+ -> DUTP + Ammonium  (cytosol)
   Genes: dcd [b2065]

70. DUTP diphosphatase, EC 3.6.1.-, 3.6.1.23, 3.6.1.9
   DUTP + H2O -> DUMP + H+ + Diphosphate  (cytosol)
   Genes: dut [b3640] or nudI [b2251]

71. 5'-nucleotidase (dUMP), EC 3.1.3.5, 3.1.3.89
   DUMP + H2O -> Deoxyuridine + Phosphate  (cytosol)
   Genes: umpG [b2744] or yjjG [b4374] or yfbR [b2291] or yfdR [b2361]

72. Deoxyuridine kinase (ATP:Deoxyuridine), EC 2.7.1.145, 2.7.1.21
   ATP + Deoxyuridine -> ADP + DUMP + H+  (cytosol)
   Genes: tdk [b1238]

73. Thymidylate synthase, EC 2.1.1.45
   DUMP + 5,10-Methylenetetrahydrofolate -> 7,8-Dihydrofolate + DTMP  (cytosol)
   Genes: thyA [b2827]

74. DTMP kinase, EC 2.7.4.13, 2.7.4.12, 2.7.4.9
   ATP + DTMP <-> ADP + DTDP  (cytosol)
   Genes: tmk [b1098]

75. Nucleoside-diphosphate kinase (ATP:dTDP), EC 2.7.4.6
   ATP + DTDP <-> ADP + DTTP  (cytosol)
   Genes: adk [b0474] or ndk [b2518]

76. Nucleoside triphosphate pyrophosphorylase (dttp), EC 3.6.1.19, 3.6.1.9
   DTTP + H2O -> DTMP + H+ + Diphosphate  (cytosol)
   Genes: mazG [b2781] or nudI [b2251] or yhdE [b3248]

77. 5'-nucleotidase (dTMP), EC 3.1.3.35, 3.1.3.89, 3.1.3.5
   DTMP + H2O -> Phosphate + Thymidine  (cytosol)
   Genes: umpG [b2744] or yjjG [b4374] or yfbR [b2291] or yfdR [b2361]

78. Thymidine kinase (ATP:thymidine), EC 2.7.1.145, 2.7.1.21
   ATP + Thymidine -> ADP + DTMP + H+  (cytosol)
   Genes: tdk [b1238]

79. RE2954
   DTDP + H+ + Phosphoenolpyruvate -> DTTP + Pyruvate  (cytosol)
   Genes: pykA [b1854]

80. Nucleoside-diphosphate kinase (ATP:dUDP), EC 2.7.4.6
   ATP + DUDP <-> ADP + DUTP  (cytosol)
   Genes: adk [b0474] or ndk [b2518]

81. Nucleoside-diphosphate kinase (ATP:dCDP), EC 2.7.4.6
   ATP + DCDP <-> ADP + DCTP  (cytosol)
   Genes: adk [b0474] or ndk [b2518]

82. Nucleoside triphosphate pyrophosphorylase (dctp), EC 3.6.1.9, 3.6.1.12, 3.6.1.65
   DCTP + H2O -> DCMP + H+ + Diphosphate  (cytosol)
   Genes: nudI [b2251] or mazG [b2781] or nudG [b1759]

83. Cytidylate kinase (dCMP), EC 2.7.4.13, 2.7.4.14, 2.7.4.25
   ATP + DCMP <-> ADP + DCDP  (cytosol)
   Genes: cmk [b0910]

84. 5'-nucleotidase (dCMP), EC 3.1.3.5, 3.1.3.89
   DCMP + H2O -> Deoxycytidine + Phosphate  (cytosol)
   Genes: umpG [b2744] or yfbR [b2291] or yfdR [b2361]

85. Deoxycytidine deaminase, EC 3.5.4.5
   Deoxycytidine + H2O + H+ -> Deoxyuridine + Ammonium  (cytosol)
   Genes: cdd [b2143]

86. Ribonucleoside-diphosphate reductase (CDP), EC 1.17.4.1
   CDP + Reduced thioredoxin -> DCDP + H2O + Oxidized thioredoxin  (cytosol)
   Genes: (trxA [b3781] and nrdA [b2234] and nrdB [b2235]) or (trxC [b2582] and nrdA [b2234] and nrdB [b2235])

87. Ribonucleoside-diphosphate reductase (CDP) (glutaredoxin)
   CDP + Glutaredoxin (reduced) -> DCDP + Glutaredoxin (oxidized) + H2O  (cytosol)
   Genes: (grxA [b0849] and nrdE [b2675] and nrdF [b2676]) or (nrdE [b2675] and nrdF [b2676] and grxC [b3610]) or (nrdE [b2675] and nrdF [b2676] and grxB [b1064]) or (nrdE [b2675] and nrdF [b2676] and grxD [b1654])

88. Diguanylate cyclase
   2 GTP -> Cyclic diguanosine monophosphate + 2 Diphosphate  (cytosol)
   Genes: dgcM [b1341] or dgcP [b1794] or dgcZ [b1535] or dgcT [b1025] or dosC [b1490]

89. Gp4G hydrolase
   P1,P4-Bis(5'-guanosyl) tetraphosphate + H2O -> 2 GDP + 2 H+  (cytosol)
   Genes: apaH [b0049]

90. GTP amine hydrolysis (spontaneous)
   GTP + H2O + H+ -> Ammonium + XTP  (cytosol)
   Genes: none (spontaneous)

91. Nucleoside-triphosphatase (XTP), EC 3.6.1
   H2O + XTP -> H+ + Phosphate + XDP  (cytosol)
   Genes: yjjX [b4394]

92. Nucleoside triphosphate pyrophosphorylase (xtp), EC 3.6.1.66, 3.6.1.-
   H2O + XTP -> H+ + Diphosphate + Xanthosine 5'-phosphate  (cytosol)
   Genes: rdgB [b2954]

93. Guanylate cyclase, EC 4.6.1.2, 4.6.1.1
   GTP -> 3',5'-Cyclic GMP + Diphosphate  (cytosol)

94. 3',5'-cyclic-nucleotide phosphodiesterase, EC 3.1.4.35, 3.1.4.17
   3',5'-Cyclic GMP + H2O -> GMP + H+  (cytosol)
   Genes: dosP [b1489]

95. Linear diguanylate phosphodiesterase
   5-Phosphoguanylyl(3->5)guanosine + H2O -> 2 GMP + H+  (cytosol)
   Genes: pdeR [b1285]

96. Nucleoside diphosphatase  GDP, EC 3.6.1.6, 3.6.1.5, 3.6.1.42
   GDP + H2O -> GMP + H+ + Phosphate  (cytosol)
   Genes: nudJ [b1134] or yibQ [b3614]

97. Nucleoside diphosphatase  UDP, EC 3.6.1.6, 3.6.1.5, 3.1.3.2, 3.6.1.9
   H2O + UDP -> H+ + Phosphate + UMP  (cytosol)
   Genes: yibQ [b3614]

98. Nucleoside-diphosphate kinase (ATP:GDP), EC 2.7.4.6
   ATP + GDP <-> ADP + GTP  (cytosol)
   Genes: adk [b0474] or ndk [b2518]

99. Nucleoside-diphosphate kinase (ATP:UDP), EC 2.7.4.6
   ATP + UDP <-> ADP + UTP  (cytosol)
   Genes: adk [b0474] or ndk [b2518]

100. Nucleoside triphosphate pyrophosphorylase (utp), EC 3.6.1.8, 3.6.1.9
   H2O + UTP -> H+ + Diphosphate + UMP  (cytosol)
   Genes: mazG [b2781] or yhdE [b3248]

101. Ribonucleoside-triphosphate reductase (UTP) (flavodoxin)
   2 Flavodoxin reduced + 2 H+ + UTP -> DUTP + 2 Flavodoxin semi oxidized + H2O  (cytosol)
   Genes: (fpr [b3924] and fldA [b0684] and nrdD [b4238] and nrdG [b4237]) or (fpr [b3924] and fldB [b2895] and nrdD [b4238] and nrdG [b4237]) or (fldA [b0684] and nrdD [b4238]) or (fldB [b2895] and nrdD [b4238])

102. Nicotinate-nucleotide adenylyltransferase, EC 2.7.7.18, 2.7.7.1
   ATP + H+ + Nicotinate D-ribonucleotide <-> Deamino-NAD+ + Diphosphate  (cytosol)
   Genes: nadD [b0639]

103. 5'-nucleotidase (XMP), EC 3.1.3.5
   H2O + Xanthosine 5'-phosphate -> Phosphate + Xanthosine  (periplasm)
   Genes: aphA [b4055] or ushA [b0480]

104. 5'-nucleotidase (IMP), EC 3.1.3.5, 3.1.3.99
   H2O + IMP -> Inosine + Phosphate  (periplasm)
   Genes: ushA [b0480] or aphA [b4055]

105. 5'-nucleotidase (dIMP) (periplasm)
   DIMP C10H12N4O7P + H2O -> Deoxyinosine + Phosphate  (periplasm)
   Genes: ushA [b0480] or aphA [b4055]

106. 5'-nucleotidase (dUMP), EC 3.1.3.5, 3.1.3.89
   DUMP + H2O -> Deoxyuridine + Phosphate  (periplasm)
   Genes: ushA [b0480] or aphA [b4055]

107. 5'-nucleotidase (UMP), EC 3.1.3.5
   H2O + UMP -> Phosphate + Uridine  (periplasm)
   Genes: aphA [b4055] or ushA [b0480] or phoA [b0383]

108. 5'-nucleotidase (dCMP), EC 3.1.3.5, 3.1.3.89
   DCMP + H2O -> Deoxycytidine + Phosphate  (periplasm)
   Genes: ushA [b0480] or aphA [b4055]

109. 5'-nucleotidase (CMP), EC 3.1.3.5, 3.1.3.91
   CMP + H2O -> Cytidine + Phosphate  (cytosol)
   Genes: umpG [b2744] or umpH [b0675]

110. Cytidine deaminase, EC 3.5.4.5
   Cytidine + H2O + H+ -> Ammonium + Uridine  (cytosol)
   Genes: cdd [b2143]

111. ATP:cytidine 5'-phosphotransferase, EC 2.7.1.48, 2.7.1.213
   ATP + Cytidine -> ADP + CMP + H+  (cytosol)
   Genes: udk [b2066]

112. Cytidine kinase (GTP), EC 2.7.1.48, 2.7.1.213
   Cytidine + GTP -> CMP + GDP + H+  (cytosol)
   Genes: udk [b2066]

113. 5'-nucleotidase (CMP), EC 3.1.3.5, 3.1.3.91
   CMP + H2O -> Cytidine + Phosphate  (periplasm)
   Genes: ushA [b0480] or aphA [b4055] or phoA [b0383]

114. 5'-nucleotidase (dTMP), EC 3.1.3.35, 3.1.3.89, 3.1.3.5
   DTMP + H2O -> Phosphate + Thymidine  (periplasm)
   Genes: aphA [b4055] or ushA [b0480]

115. 5'-nucleotidase (dAMP), EC 3.1.3.5, 3.1.3.89
   DAMP + H2O -> Deoxyadenosine + Phosphate  (periplasm)
   Genes: ushA [b0480] or aphA [b4055]

116. 5'-nucleotidase (AMP), EC 3.1.3.5
   AMP + H2O -> Adenosine + Phosphate  (cytosol)
   Genes: umpG [b2744] or yfdR [b2361] or yrfG [b3399] or umpH [b0675]

117. Adenosine deaminase, EC 3.5.4.4
   Adenosine + H2O + H+ -> Inosine + Ammonium  (cytosol)
   Genes: add [b1623]

118. Adenosine kinase, EC 2.7.1.74, 2.7.1.20
   Adenosine + ATP -> ADP + AMP + H+  (cytosol)
   Genes: adk [b0474]

119. 5'-nucleotidase (AMP), EC 3.1.3.5
   AMP + H2O -> Adenosine + Phosphate  (periplasm)
   Genes: ushA [b0480] or aphA [b4055] or phoA [b0383]

120. 5'-nucleotidase (dGMP), EC 3.1.3.5, 3.1.3.89
   DGMP + H2O -> Deoxyguanosine + Phosphate  (periplasm)
   Genes: aphA [b4055] or ushA [b0480]

121. 5'-nucleotidase (GMP), EC 3.1.3.5
   GMP + H2O -> Guanosine + Phosphate  (periplasm)
   Genes: ushA [b0480] or aphA [b4055] or phoA [b0383]

122. Nucleoside-triphosphatase (GTP), EC 3.6.1.5, 3.6.5.5, 3.6.1.15, 3.6.5.3, 3.6.5.1, 3.6.5.2, 3.6.5.6, 3.6.5.4
   GTP + H2O -> GDP + H+ + Phosphate  (cytosol)
   Genes: rsgA [b4161] or yjiA [b4352] or hypB [b2727] or argK [b2918] or yeiR [b2173] or selB [b3590] or hflX [b4173]

123. Nucleoside-triphosphatase (GTP) (periplasm), EC 3.6.1.5, 3.6.5.5, 3.6.1.15, 3.6.5.3, 3.6.5.1, 3.6.5.2, 3.6.5.6, 3.6.5.4
   GTP + H2O -> GDP + H+ + Phosphate  (periplasm)
   Genes: appA [b0980]

124. Nucleoside triphosphate pyrophosphorylase (gtp), EC 3.6.1.8, 3.6.1.-, 3.6.1.9
   GTP + H2O -> GMP + H+ + Diphosphate  (cytosol)
   Genes: mutT [b0099] or mazG [b2781]

125. Nucleoside triphosphate pyrophosphorylase (atp), EC 3.6.1.8, 3.6.1.9
   ATP + H2O -> AMP + H+ + Diphosphate  (cytosol)
   Genes: mazG [b2781] or ycaO [b0905]

126. Nucleoside triphosphate tripolyhydrolase
   GTP + H2O -> Guanosine + Inorganic triphosphate  (cytosol)
   Genes: dgt [b0160]

127. Pyruvate kinase(2), EC 2.7.1.40
   H+ + Phosphoenolpyruvate + UDP -> Pyruvate + UTP  (cytosol)
   Genes: pykA [b1854]

128. Pyruvate kinase(3), EC 2.7.1.40
   GDP + H+ + Phosphoenolpyruvate -> GTP + Pyruvate  (cytosol)
   Genes: pykA [b1854]

129. Ribonucleoside-diphosphate reductase (ADP), EC 1.17.4.1
   ADP + Reduced thioredoxin -> DADP + H2O + Oxidized thioredoxin  (cytosol)
   Genes: (trxC [b2582] and nrdA [b2234] and nrdB [b2235]) or (trxA [b3781] and nrdA [b2234] and nrdB [b2235])

130. Deoxyadenylate kinase, EC 2.7.4.11, 2.7.4.13, 2.7.4.3
   ATP + DAMP <-> ADP + DADP  (cytosol)
   Genes: adk [b0474]

131. Nucleoside-diphosphate kinase (ATP:dADP), EC 2.7.4.6
   ATP + DADP <-> ADP + DATP  (cytosol)
   Genes: adk [b0474] or ndk [b2518]

132. DATP amine hydrolysis (spontaneous)
   DATP + H2O + H+ -> DITP(4-) + Ammonium  (cytosol)
   Genes: none (spontaneous)

133. Nucleoside-triphosphatase (dITP)
   DITP(4-) + H2O -> DIDP; 2'-deoxyinosine-5'-diphosphate(3-) + H+ + Phosphate  (cytosol)
   Genes: yjjX [b4394]

134. Nucleoside triphosphate pyrophosphorylase (ditp), EC 3.6.1.66, 3.6.1.-
   DITP(4-) + H2O -> DIMP C10H12N4O7P + H+ + Diphosphate  (cytosol)
   Genes: rdgB [b2954]

135. 5'-nucleotidase (dIMP)
   DIMP C10H12N4O7P + H2O -> Deoxyinosine + Phosphate  (cytosol)
   Genes: umpG [b2744] or yfbR [b2291] or yrfG [b3399] or yfdR [b2361]

136. Nucleoside triphosphate pyrophosphorylase (datp), EC 3.6.1.19, 3.6.1.9
   DATP + H2O -> DAMP + H+ + Diphosphate  (cytosol)
   Genes: nudB [b1865] or mazG [b2781]

137. 5'-nucleotidase (dAMP), EC 3.1.3.5, 3.1.3.89
   DAMP + H2O -> Deoxyadenosine + Phosphate  (cytosol)
   Genes: umpG [b2744] or yfbR [b2291] or yfdR [b2361]

138. Deoxyadenosine deaminase, EC 3.5.4.4
   Deoxyadenosine + H2O + H+ -> Deoxyinosine + Ammonium  (cytosol)
   Genes: add [b1623]

139. Ribonucleoside-diphosphate reductase (ADP) (glutaredoxin)
   ADP + Glutaredoxin (reduced) -> DADP + Glutaredoxin (oxidized) + H2O  (cytosol)
   Genes: (nrdE [b2675] and nrdF [b2676] and grxB [b1064]) or (nrdE [b2675] and nrdF [b2676] and grxC [b3610]) or (grxA [b0849] and nrdE [b2675] and nrdF [b2676]) or (nrdE [b2675] and nrdF [b2676] and grxD [b1654])

140. Ribonucleoside-diphosphate reductase (GDP), EC 1.17.4.1
   GDP + Reduced thioredoxin -> DGDP + H2O + Oxidized thioredoxin  (cytosol)
   Genes: (trxA [b3781] and nrdA [b2234] and nrdB [b2235]) or (trxC [b2582] and nrdA [b2234] and nrdB [b2235])

141. Deoxyguanylate kinase (dGMP:ATP), EC 2.7.4.13, 2.7.4.12, 2.7.4.8
   ATP + DGMP <-> ADP + DGDP  (cytosol)
   Genes: gmk [b3648]

142. Nucleoside-diphosphate kinase (ATP:dGDP), EC 2.7.4.6
   ATP + DGDP <-> ADP + DGTP  (cytosol)
   Genes: adk [b0474] or ndk [b2518]

143. Nucleoside triphosphate pyrophosphorylase (dgtp), EC 3.6.1.-, 3.6.1.19, 3.6.1.9
   DGTP + H2O -> DGMP + H+ + Diphosphate  (cytosol)
   Genes: mutT [b0099] or mazG [b2781]

144. 5'-nucleotidase (dGMP), EC 3.1.3.5, 3.1.3.89
   DGMP + H2O -> Deoxyguanosine + Phosphate  (cytosol)
   Genes: umpG [b2744] or yfbR [b2291] or yrfG [b3399] or yfdR [b2361]

145. Nucleoside triphosphate tripolyhydrolase, EC 3.1.5.1
   DGTP + H2O -> Deoxyguanosine + Inorganic triphosphate  (cytosol)
   Genes: dgt [b0160]

146. Ribonucleoside-diphosphate reductase (GDP) (glutaredoxin)
   GDP + Glutaredoxin (reduced) -> DGDP + Glutaredoxin (oxidized) + H2O  (cytosol)
   Genes: (grxA [b0849] and nrdE [b2675] and nrdF [b2676]) or (nrdE [b2675] and nrdF [b2676] and grxB [b1064]) or (nrdE [b2675] and nrdF [b2676] and grxD [b1654]) or (nrdE [b2675] and nrdF [b2676] and grxC [b3610])

147. Ribonucleoside-diphosphate reductase (UDP), EC 1.17.4.1
   Reduced thioredoxin + UDP -> DUDP + H2O + Oxidized thioredoxin  (cytosol)
   Genes: (trxA [b3781] and nrdA [b2234] and nrdB [b2235]) or (nrdA [b2234] and nrdB [b2235] and trxC [b2582])

148. Ribonucleoside-diphosphate reductase (UDP) (glutaredoxin)
   Glutaredoxin (reduced) + UDP -> DUDP + Glutaredoxin (oxidized) + H2O  (cytosol)
   Genes: (grxA [b0849] and nrdE [b2675] and nrdF [b2676]) or (nrdE [b2675] and nrdF [b2676] and grxC [b3610]) or (nrdE [b2675] and nrdF [b2676] and grxD [b1654]) or (nrdE [b2675] and nrdF [b2676] and grxB [b1064])

149. Ribonucleoside-triphosphate reductase (ATP) (flavodoxin)
   ATP + 2 Flavodoxin reduced + 2 H+ -> DATP + 2 Flavodoxin semi oxidized + H2O  (cytosol)
   Genes: (fpr [b3924] and fldA [b0684] and nrdD [b4238] and nrdG [b4237]) or (fpr [b3924] and fldB [b2895] and nrdD [b4238] and nrdG [b4237]) or (fldA [b0684] and nrdD [b4238]) or (fldB [b2895] and nrdD [b4238])

150. Ribonucleoside-triphosphate reductase (GTP) (flavodoxin)
   2 Flavodoxin reduced + GTP + 2 H+ -> DGTP + 2 Flavodoxin semi oxidized + H2O  (cytosol)
   Genes: (fpr [b3924] and fldB [b2895] and nrdD [b4238] and nrdG [b4237]) or (fldB [b2895] and nrdD [b4238]) or (fpr [b3924] and fldA [b0684] and nrdD [b4238] and nrdG [b4237]) or (fldA [b0684] and nrdD [b4238])

Genes: cpdB, rutD, phoA, umpG, add, adeD, adk, cyaA, nudE, nudF, apt, amn, apaH, lysU, yibQ, codA, cdd, udk, cmk, dcd, gmk, dgcM, dgcP, dgcZ, dgcT, dosC, tmk, preA, preT, tdk, deoA, deoD, dut, nudI, gsk, guaD, hpt, gpt, xdhA, xdhB, xdhC, rihC, pdeR, rutE, ydfG, nudJ, ndk, nadD, yjjG, yfbR, yfdR, aphA, ushA, yrfG, umpH, rsgA, yjjX, yjiA, hypB, argK, yeiR, selB, hflX, appA, mutT, mazG, rdgB, nudG, nudB, ycaO, yhdE, dgt, dosP, cpdA, rutC, xapA, pykA, udp, rutF, rutA, trxC, nrdA, nrdB, trxA, nrdE, nrdF, grxB, grxC, grxA, grxD, fpr, fldA, nrdD, nrdG, fldB, thyA, pyrH, upp, rutB